One subsystem of Genome-scale metabolic model of Staphylococcus epidermidis ATCC 12228 (BioModels MODEL2012220002), a genome-scale metabolic model of Staphylococcus epidermidis ATCC 12228: 537 reactions and 462 genes (part 3 of 4).

263. Hexokinase (D-glucose:ATP), EC 2.7.1.1, 2.7.1.2
   ATP + D-Glucose → ADP + D-Glucose 6-phosphate + H+  (cytosol)
   Genes: NP_764788.1

264. 3-phosphoshikimate 1-carboxyvinyltransferase, EC 2.5.1.19
   Phosphoenolpyruvate + Shikimate 5-phosphate ⇌ 5-O-(1-Carboxyvinyl)-3-phosphoshikimate + Phosphate  (cytosol)
   Genes: NP_764708.1

265. Chorismate synthase, EC 4.2.3.5
   5-O-(1-Carboxyvinyl)-3-phosphoshikimate → Chorismate + Phosphate  (cytosol)
   Genes: NP_764710.1

266. Chorismate mutase, EC 5.4.99.5
   Chorismate → Prephenate  (cytosol)
   Genes: NP_764881.1 or NP_764965.1

267. Prephenate dehydrogenase, EC 1.3.1.12
   NAD+ + Prephenate → 3-(4-Hydroxyphenyl)pyruvate + CO2 + NADH  (cytosol)
   Genes: NP_764602.1

268. Prephenate dehydratase, EC 4.2.1.51, 4.2.1.91
   H+ + Prephenate → CO2 + H2O + Phenylpyruvate  (cytosol)
   Genes: NP_765154.1

269. Isochorismate synthase, EC 5.4.4.2
   Chorismate ⇌ Isochorismate  (cytosol)
   Genes: NP_764298.1

270. 2-succinyl-6-hydroxy-2,4-cyclohexadiene 1-carboxylate synthase
   Isochorismate + Succinate semialdehyde-thiamin diphosphate anion → 2-Succinyl-6-hydroxy-2,4-cyclohexadiene-1-carboxylate + Pyruvate + Thiamine diphosphate + H+  (cytosol)
   Genes: NP_764299.1

271. Pyruvate kinase, EC 2.7.1.40
   ADP + H+ + Phosphoenolpyruvate → ATP + Pyruvate  (cytosol)
   Genes: NP_764928.1

272. Alanine racemase, EC 5.1.1.1
   L-Alanine ⇌ D-Alanine  (cytosol)
   Genes: NP_764634.1 or NP_765229.1

273. D-alanine-D-alanine ligase (reversible), EC 6.3.2.4
   2 D-Alanine + ATP → ADP + D-Alanyl-D-alanine + H+ + Phosphate  (cytosol)
   Genes: NP_765236.1

274. D amino acid oxidase, EC 1.4.3.19, 1.4.3.3
   D-Alanine + H2O + O2 → Hydrogen peroxide + Ammonium + Pyruvate  (cytosol)
   Genes: NP_765613.1

275. 8-amino-7-oxononanoate synthase, EC 2.3.1.47
   Pimeloyl-CoA + L-Alanine + H+ → 8-Amino-7-oxononanoate + CO2 + CoA  (cytosol)
   Genes: NP_763736.1

276. Adenosylmethionine-8-amino-7-oxononanoate transaminase, EC 2.6.1.62
   8-Amino-7-oxononanoate + S-Adenosyl-L-methionine ⇌ S-Adenosyl-4-methylthio-2-oxobutanoate + 7,8-Diaminononanoate  (cytosol)
   Genes: NP_763735.1

277. Dethiobiotin synthase, EC 6.3.3.3
   7,8-Diaminononanoate + ATP + CO2 → ADP + Dethiobiotin + 3 H+ + Phosphate  (cytosol)
   Genes: NP_763734.1

278. ISC [2Fe-2S] regeneration
   [2Fe-1S] desulfurated iron-sulfur cluster + IscS with bound sulfur + IscU scaffold protein → IscS sulfur acceptor protein + IscU with bound [2Fe-2S] cluster  (cytosol)
   Genes: NP_764860.1 or (NP_764164.1 and NP_764860.1)

279. ISC [2Fe-2S] Transfer
   IscU with bound [2Fe-2S] cluster → [2Fe-2S] iron-sulfur cluster + IscU scaffold protein  (cytosol)
   Genes: NP_764860.1 or (NP_764164.1 and NP_764189.1)

280. MoaD sulfuration (nadh, assumed)
   IscS with bound sulfur + MoaD Protein with bound AMP + NADH → AMP + IscS sulfur acceptor protein + MoaD Protein with thiocarboxylate + NAD+  (cytosol)
   Genes: NP_764860.1

281. Molybdopterin synthase
   Cyclic pyranopterin monophosphate + Cu2+ + 2 MoaD Protein with thiocarboxylate → 4 H+ + 2 MoaD Protein with carboxylate + Molybdopterin  (cytosol)
   Genes: NP_765399.1

282. Molybdopterin synthase sulfurylase
   ATP + H+ + MoaD Protein with carboxylate → MoaD Protein with bound AMP + Diphosphate  (cytosol)
   Genes: NP_764865.1 or NP_765616.1

283. Molybdopterin adenylyltransferase, EC 2.7.7.75
   ATP + H+ + Molybdopterin → Adenylated molybdopterin + Diphosphate  (cytosol)
   Genes: NP_765403.1

284. Bis-molybdenum cofactor synthase
   Molybdenum cofactor + Adenylated molybdopterin → AMP + Bis-molybdenum cofactor + Cu2+ + 2 H+  (cytosol)
   Genes: NP_765401.1

285. Molybdenum cofactor synthase
   2 H+ + Molybdate + Adenylated molybdopterin → AMP + Cu2+ + H2O + Molybdenum cofactor  (cytosol)
   Genes: NP_765401.1

286. Thiazole phosphate synthesis
   ATP + Dehydroglycine + 1-deoxy-D-xylulose 5-phosphate + IscS with bound sulfur + NADPH → 4-Methyl-5-(2-phosphoethyl)-thiazole + AMP + CO2 + 2 H2O + IscS sulfur acceptor protein + NADP+ + Diphosphate  (cytosol)
   Genes: NP_764860.1 or (NP_764860.1 and NP_764865.1) or (NP_764860.1 and NP_765404.1) or (NP_764860.1 and NP_765614.1) or (NP_764860.1 and NP_765404.1 and NP_765614.1)

287. Thiamine-phosphate diphosphorylase, EC 2.5.1.3
   2-Methyl-4-amino-5-hydroxymethylpyrimidine diphosphate + 4-Methyl-5-(2-phosphoethyl)-thiazole → Diphosphate + Thiamin monophosphate  (cytosol)
   Genes: NP_765245.1 or NP_765612.1

288. ISC [4Fe-4S] Reduction
   FADH2 + IscU with two bound [2Fe-2S] clusters → FAD + IscU with bound [4Fe-4S] cluster  (cytosol)
   Genes: NP_764164.1 or NP_764860.1

289. ISC [4Fe-4S] Transfer
   IscU with bound [4Fe-4S] cluster → [4Fe-4S] iron-sulfur cluster + IscU scaffold protein  (cytosol)
   Genes: NP_764860.1 or (NP_764164.1 and NP_764189.1)

290. SUF [2Fe-2S] Synthesis II
   ATP + FADH2 + 2 Fe2+ + H2O + SufBCD with bound [2Fe-2S] cluster + 2 SufSE with bound sulfur → ADP + FAD + 5 H+ + Phosphate + SufBCD with two bound [2Fe-2S] clusters + 2 SufSE sulfur acceptor complex  (cytosol)
   Genes: NP_764161.1 or (NP_764161.1 and NP_764163.1) or (NP_764161.1 and NP_764165.1) or (NP_764161.1 and NP_764163.1 and NP_764165.1)

291. SUF Cysteine desulfuration
   L-Cysteine + SufSE sulfur acceptor complex → L-Alanine + SufSE with bound sulfur  (cytosol)
   Genes: NP_764163.1

292. SUF [2Fe-2S] regeneration
   [2Fe-1S] desulfurated iron-sulfur cluster + ATP + H2O + SufBCD scaffold complex + SufSE with bound sulfur → ADP + H+ + Phosphate + SufBCD with bound [2Fe-2S] cluster + SufSE sulfur acceptor complex  (cytosol)
   Genes: NP_764161.1 or (NP_764161.1 and NP_764163.1) or (NP_764161.1 and NP_764165.1) or (NP_764161.1 and NP_764163.1 and NP_764165.1)

293. Sirohydrochlorin ferrochelatase, EC 4.99.1.4
   Fe2+ + Sirohydrochlorin → 3 H+ + Siroheme  (cytosol)
   Genes: NP_765534.1 or NP_765732.1

294. Tyrosine lyase, EC 4.1.99.19
   S-Adenosyl-L-methionine + NADPH + L-Tyrosine → P-Cresol + 5'-Deoxyadenosine + Dehydroglycine + L-Methionine + NADP+  (cytosol)
   Genes: NP_765615.1

295. URFGTT, EC 2.1.1.201, 2.1.1.163
   2-Octaprenyl-6-methoxy-1,4-benzoquinone + S-Adenosyl-L-methionine → 2-Octaprenyl-3-methyl-6-methoxy-1,4-benzoquinone + S-Adenosyl-L-homocysteine + H+  (cytosol)
   Genes: NP_764713.1

296. 5 10 methylenetetrahydrofolatereductase  NADPH, EC 1.5.1.20
   H+ + 5,10-Methylenetetrahydrofolate + NADPH → 5-Methyltetrahydrofolate + NADP+  (cytosol)
   Genes: NP_765936.1

297. Ketol-acid reductoisomerase (2,3-dihydroxy-3-methylbutanoate), EC 1.1.1.383, 1.1.1.86
   (R)-2,3-Dihydroxy-3-methylbutanoate + NADP+ → (S)-2-Acetolactate + H+ + NADPH  (cytosol)
   Genes: NP_765212.1

298. Glutamate synthase (NADPH), EC 1.4.1.13
   2-Oxoglutarate + L-Glutamine + H+ + NADPH → 2 L-Glutamate + NADP+  (cytosol)
   Genes: NP_765866.1 and NP_765867.1

299. Glutamyl-tRNA synthetase (Gln), EC 6.1.1.24
   TRNA(Gln) + ATP + L-Glutamate → L-Glutamyl-tRNA(Gln) + AMP + Diphosphate + 3 H+  (cytosol)
   Genes: NP_763845.1

300. Glutamyl-tRNA(Gln) amidotransferase, EC 6.3.5.7
   ATP + L-Glutamine + H2O + L-Glutamyl-tRNA(Gln) → L-Glutaminyl-tRNA(Gln) + ADP + L-Glutamate + 36 H+ + Phosphate  (cytosol)
   Genes: NP_765139.1 and NP_765140.1 and NP_765141.1

301. Glutamine phosphoribosyldiphosphate amidotransferase, EC 2.4.2.14
   L-Glutamine + H2O + 5-Phospho-alpha-D-ribose 1-diphosphate → L-Glutamate + Diphosphate + 5-Phospho-beta-D-ribosylamine  (cytosol)
   Genes: NP_764323.1

302. Guanine phosphoribosyltransferase, EC 2.4.2.22, 2.4.2.7, 2.4.2.8
   Guanine + 5-Phospho-alpha-D-ribose 1-diphosphate → GMP + Diphosphate  (cytosol)
   Genes: NP_764872.1

303. Guanylate kinase (GMP:ATP), EC 2.7.4.8
   ATP + GMP ⇌ ADP + GDP  (cytosol)
   Genes: NP_764440.1

304. GMP reductase, EC 1.7.1.7
   GMP + 2 H+ + NADPH → IMP + NADP+ + Ammonium  (cytosol)
   Genes: NP_764574.1

305. Adenylosuccinate synthase, EC 6.3.4.4
   L-Aspartate + GTP + IMP → N6-(1,2-Dicarboxyethyl)-AMP + GDP + 2 H+ + Phosphate  (cytosol)
   Genes: NP_763571.1

306. IMP dehydrogenase, EC 1.1.1.205
   H2O + IMP + NAD+ → H+ + NADH + Xanthosine 5'-phosphate  (cytosol)
   Genes: NP_765903.1

307. GMP synthase, EC 6.3.5.2
   ATP + L-Glutamine + H2O + Xanthosine 5'-phosphate → AMP + L-Glutamate + GMP + 2 H+ + Diphosphate  (cytosol)
   Genes: NP_765902.1

308. 5'-nucleotidase (GMP), EC 3.1.3.5
   GMP + H2O → Guanosine + Phosphate  (cytosol)
   Genes: NP_765813.1

309. Purine-nucleoside phosphorylase (Guanosine), EC 2.4.2.15, 2.4.2.1
   Guanosine + Phosphate → Guanine + Alpha-D-Ribose 1-phosphate  (cytosol)
   Genes: NP_765292.1

310. Pyrimidine-nucleoside phosphorylase (cytosine), EC 2.4.2.2
   Cytosine + Alpha-D-Ribose 1-phosphate → Cytidine + Phosphate  (cytosol)
   Genes: NP_765290.1

311. Cytidine deaminase, EC 3.5.4.5
   Cytidine + H+ + H2O → Ammonium + Uridine  (cytosol)
   Genes: NP_764810.1

312. Uridine kinase  ATPUridine, EC 2.7.1.213, 2.7.1.48
   ATP + Uridine → ADP + H+ + UMP  (cytosol)
   Genes: NP_764849.1

313. UMP kinase, EC 2.7.4.14, 2.7.4.22, 2.7.4.4
   ATP + UMP ⇌ ADP + UDP  (cytosol)
   Genes: NP_764721.1

314. Uridine kinase (GTP:Uridine), EC 2.7.1.48
   GTP + Uridine → GDP + H+ + UMP  (cytosol)
   Genes: NP_764849.1

315. Uridine kinase (ITP:Uridine), EC 2.7.1.48
   ITP + Uridine → H+ + IDP + UMP  (cytosol)
   Genes: NP_764849.1

316. Cytidine kinase (GTP), EC 2.7.1.213, 2.7.1.48
   Cytidine + GTP → CMP + GDP + H+  (cytosol)
   Genes: NP_764849.1

317. Nucleotide phosphatase, EC 2.4.2.1
   H+ + Nicotinate + Alpha-D-Ribose 1-phosphate → Nicotinate D-ribonucleoside + Phosphate  (cytosol)
   Genes: NP_765292.1

318. Guanylate kinase  GMPdATP, EC 2.7.4.8
   DATP + GMP → DADP + GDP  (cytosol)
   Genes: NP_764440.1

319. Adenylate kinase (d form)
   DAMP + DATP ⇌ 2 DADP  (cytosol)
   Genes: NP_765357.1

320. 5'-nucleotidase (XMP), EC 3.1.3.5
   H2O + Xanthosine 5'-phosphate → Phosphate + Xanthosine  (cytosol)
   Genes: NP_765813.1

321. Purine-nucleoside phosphorylase (Xanthosine), EC 2.4.2.1, 2.4.2.-
   Phosphate + Xanthosine → Alpha-D-Ribose 1-phosphate + Xanthine  (cytosol)
   Genes: NP_765292.1

322. Xanthine phosphoribosyltransferase, EC 2.4.2.22, 2.4.2.8
   5-Phospho-alpha-D-ribose 1-diphosphate + Xanthine → Diphosphate + Xanthosine 5'-phosphate  (cytosol)
   Genes: NP_765842.1 or NP_765905.1

323. GMP synthase, EC 6.3.5.2
   ATP + Ammonium + Xanthosine 5'-phosphate → AMP + GMP + 2 H+ + Diphosphate  (cytosol)
   Genes: NP_765902.1

324. Hypoxanthine phosphoribosyltransferase (Hypoxanthine), EC 2.4.2.8
   Hypoxanthine + 5-Phospho-alpha-D-ribose 1-diphosphate → IMP + Diphosphate  (cytosol)
   Genes: NP_765828.1

325. NAPRTase (rev), EC 2.4.2.11
   H+ + Nicotinate + 5-Phospho-alpha-D-ribose 1-diphosphate → Nicotinate D-ribonucleotide + Diphosphate  (cytosol)
   Genes: NP_765152.1

326. Nicotinate-nucleotide adenylyltransferase, EC 2.7.7.1, 2.7.7.18
   ATP + H+ + Nicotinate D-ribonucleotide → Deamino-NAD+ + Diphosphate  (cytosol)
   Genes: NP_764835.1

327. NAD synthase (nh3), EC 6.3.1.5, 6.3.5.1
   ATP + Deamino-NAD+ + Ammonium → AMP + H+ + NAD+ + Diphosphate  (cytosol)
   Genes: NP_765151.1

328. Uracil phosphoribosyltransferase, EC 2.4.2.9
   5-Phospho-alpha-D-ribose 1-diphosphate + Uracil → Diphosphate + UMP  (cytosol)
   Genes: NP_764428.1 or NP_765264.1

329. Nicotinic acid mononucleotide pyrophosphorylase, EC 6.3.4.21
   ATP + H2O + Nicotinate + 5-Phospho-alpha-D-ribose 1-diphosphate → ADP + Nicotinate D-ribonucleotide + Phosphate + Diphosphate  (cytosol)
   Genes: NP_765152.1

330. 5-fluorouracil phosphoribosyltransferase, EC 2.4.2.10
   5-Fluorouracil + 5-Phospho-alpha-D-ribose 1-diphosphate → 5-Fluorouridine monophosphate + Diphosphate  (cytosol)
   Genes: NP_764436.1

331. Ribose-5-phosphate isomerase, EC 5.3.1.6
   Alpha-D-Ribose 5-phosphate ⇌ D-Ribulose 5-phosphate  (cytosol)
   Genes: NP_765466.1

332. Ribulose 5-phosphate 3-epimerase, EC 5.1.3.1
   D-Ribulose 5-phosphate ⇌ D-Xylulose 5-phosphate  (cytosol)
   Genes: NP_764452.1

333. Transketolase, EC 2.2.1.1
   Alpha-D-Ribose 5-phosphate + D-Xylulose 5-phosphate ⇌ Glyceraldehyde 3-phosphate + Sedoheptulose 7-phosphate  (cytosol)
   Genes: NP_764580.1

334. Pyridoxal 5-phosphate synthase, EC 4.3.3.6
   Glyceraldehyde 3-phosphate + L-Glutamine + D-Ribulose 5-phosphate → L-Glutamate + H+ + 3 H2O + Phosphate + Pyridoxal 5'-phosphate  (cytosol)
   Genes: NP_765817.1

335. UDP-N-acetylmuramoyl-L-alanyl-D-glutamyl-L-lysine synthetase (gamma-glutamate), EC 6.3.2.7
   ATP + L-Lysine + UDP-N-acetylmuramoyl-L-alanyl-D-glutamate → UDP-N-acetylmuramoyl-L-alanyl-gamma-D-glutamyl-L-lysine + ADP + H+ + Phosphate  (cytosol)
   Genes: NP_764273.1

336. Alcohol dehydrogenase (ethanol), EC 1.1.1.1, 1.1.1.71
   Ethanol + NAD+ ⇌ Acetaldehyde + H+ + NADH  (cytosol)
   Genes: NP_763930.1

337. Aldehyde dehydrogenase (acetaldehyde, NAD), EC 1.2.1.3, 1.2.1.5
   Acetaldehyde + H2O + NAD+ → Acetate + 2 H+ + NADH  (cytosol)
   Genes: NP_765158.1 and NP_765626.1

338. S-ribosylhomocysteine cleavage enzyme, EC 4.4.1.21
   S-Ribosyl-L-homocysteine → 4,5-dihydroxy-2,3-pentanedione + L-Homocysteine  (cytosol)
   Genes: NP_765287.1

339. Sirohydrochlorin dehydrogenase (NAD), EC 1.3.1.76
   Dihydrosirohydrochlorin + NAD+ → H+ + NADH + Sirohydrochlorin  (cytosol)
   Genes: NP_765732.1

340. Succinate-semialdehyde dehydrogenase (NADP), EC 1.2.1.16, 1.2.1.79
   H2O + NADP+ + Succinic semialdehyde → 2 H+ + NADPH + Succinate  (cytosol)
   Genes: NP_765275.1

341. Asparagine synthase (glutamine-hydrolysing), EC 6.3.5.4
   L-Aspartate + ATP + L-Glutamine + H2O → AMP + L-Asparagine + L-Glutamate + H+ + Diphosphate  (cytosol)
   Genes: NP_764323.1

342. L-asparaginase, EC 3.5.1.1, 3.5.1.38, 3.5.5.4
   L-Asparagine + H2O → L-Aspartate + Ammonium  (cytosol)
   Genes: NP_764722.1

343. Aspartate carbamoyltransferase, EC 2.1.3.2
   L-Aspartate + Carbamoyl phosphate → N-Carbamoyl-L-aspartate + H+ + Phosphate  (cytosol)
   Genes: NP_764431.1

344. Dihydroorotase, EC 3.5.2.3
   (S)-Dihydroorotate + H2O ⇌ N-Carbamoyl-L-aspartate + H+  (cytosol)
   Genes: NP_764432.1

345. Aspartate kinase, EC 2.7.2.4
   L-Aspartate + ATP → 4-Phospho-L-aspartate + ADP  (cytosol)
   Genes: NP_764563.1 or NP_764628.1

346. Aspartate-semialdehyde dehydrogenase, EC 1.2.1.11
   L-Aspartate 4-semialdehyde + NADP+ + Phosphate ⇌ 4-Phospho-L-aspartate + H+ + NADPH  (cytosol)
   Genes: NP_764629.1

347. Carbamoyl-phosphate synthase (glutamine-hydrolysing), EC 6.3.5.5
   2 ATP + L-Glutamine + H2O + Bicarbonate → 2 ADP + Carbamoyl phosphate + L-Glutamate + 2 H+ + Phosphate  (cytosol)
   Genes: NP_764433.1 and NP_764434.1

348. Carbamate kinase, EC 2.7.2.2
   ATP + CO2 + Ammonium ⇌ ADP + Carbamoyl phosphate + 2 H+  (cytosol)
   Genes: NP_763783.1

349. CTP synthase (glutamine), EC 6.3.4.2
   ATP + L-Glutamine + H2O + UTP → ADP + CTP + L-Glutamate + 2 H+ + Phosphate  (cytosol)
   Genes: NP_765280.1

350. CDP-diacylglycerol synthetase (n-C12:0), EC 2.7.7.41
   CTP + 1,2-didodecanoyl-sn-glycerol 3-phosphate → CDP-1,2-didodecanoylglycerol + Diphosphate  (cytosol)
   Genes: NP_764934.1

351. CDP-diacylglycerol synthetase (n-C16:0), EC 2.7.7.41
   CTP + H+ + 1,2-dihexadecanoyl-sn-glycerol 3-phosphate → CDP-1,2-dihexadecanoylglycerol + Diphosphate  (cytosol)
   Genes: NP_764934.1

352. CDP-diacylglycerol synthetase (n-C16:1), EC 2.7.7.41
   CTP + 1,2-dihexadec-9-enoyl-sn-glycerol 3-phosphate → CDP-1,2-dihexadec-9-enoylglycerol + Diphosphate  (cytosol)
   Genes: NP_764934.1

353. CDP-diacylglycerol synthetase (n-C18:0), EC 2.7.7.41
   CTP + H+ + 1,2-dioctadecanoyl-sn-glycerol 3-phosphate → CDP-1,2-dioctadecanoylglycerol + Diphosphate  (cytosol)
   Genes: NP_764934.1

354. CDP-diacylglycerol synthetase (n-C18:1), EC 2.7.7.41
   CTP + 1,2-dioctadec-11-enoyl-sn-glycerol 3-phosphate → CDP-1,2-dioctadec-11-enoylglycerol + Diphosphate  (cytosol)
   Genes: NP_764934.1

355. CDP-Diacylglycerol synthetase (Saureus)
   CTP + 0.02 Phosphatidate (Saureus) ⇌ 11 H+ + Diphosphate + 0.02 CDPdiacylglycerol (Saureus)  (cytosol)
   Genes: NP_764492.1

356. 2-C-methyl-D-erythritol 4-phosphate cytidylyltransferase, EC 2.7.7.60
   2-C-methyl-D-erythritol 4-phosphate + CTP + H+ → 4-(cytidine 5'-diphospho)-2-C-methyl-D-erythritol + Diphosphate  (cytosol)
   Genes: NP_763874.1

357. 4-(cytidine 5'-diphospho)-2-C-methyl-D-erythritol kinase, EC 2.7.1.148
   4-(cytidine 5'-diphospho)-2-C-methyl-D-erythritol + ATP → 2-phospho-4-(cytidine 5'-diphospho)-2-C-methyl-D-erythritol + ADP + H+  (cytosol)
   Genes: NP_765843.1

358. Ribonucleoside triphosphate reductase  CTP, EC 1.17.4.2
   CTP + Reduced thioredoxin → DCTP + H2O + Oxidized thioredoxin  (cytosol)
   Genes: NP_764149.1 or NP_765727.1

359. Glutaminase, EC 1.4.7.1, 3.5.1.38, 6.3.4.2, 6.3.5.2, 6.3.5.5, 6.3.5.4, 3.5.1.2, 1.4.1.13, 4.3.3.6
   L-Glutamine + H2O → L-Glutamate + Ammonium  (cytosol)
   Genes: NP_764434.1

360. Aspartyl-tRNA(Asn) amidotransferase, EC 6.3.5.6
   L-Aspartyl-tRNA(Asn) + ATP + L-Glutamine + H2O → ADP + L-Asparaginyl-tRNA(Asn) + L-Glutamate + 11 H+ + Phosphate  (cytosol)
   Genes: NP_765139.1 and NP_765140.1 and NP_765141.1

361. Tryptophan synthase (indoleglycerol phosphate), EC 4.1.2.8, 4.2.1.20
   C'-(3-Indolyl)-glycerol 3-phosphate → Glyceraldehyde 3-phosphate + Indole  (cytosol)
   Genes: NP_764609.1

362. Tryptophan synthase (indole), EC 4.2.1.122, 4.2.1.20
   Indole + L-Serine → H2O + L-Tryptophan  (cytosol)
   Genes: NP_764609.1

363. NADH dehydrogenase (menaquinone-8 & 0 protons)
   H+ + Menaquinone 8 + NADH → Menaquinol 8 + NAD+  (cytosol)
   Genes: NP_763952.1 and NP_764187.1 and NP_764190.1 and NP_764201.1 and NP_765654.1 and NP_765888.1

364. NADH dehydrogenase (menaquinone-8 & 2 protons), EC 1.6.5.3
   3 H+ [cytosol] + Menaquinone 8 [cytosol] + NADH [cytosol] → Menaquinol 8 [cytosol] + NAD+ [cytosol] + 2 H+ [extracellular space]
   Genes: NP_763952.1 and NP_764187.1 and NP_764190.1 and NP_764201.1 and NP_765654.1 and NP_765888.1

365. Nitrite reductase (NADH)
   5 H+ + 3 NADH + Nitrite → H2O + 3 NAD+ + Ammonium hydroxide  (cytosol)
   Genes: NP_765532.1 and NP_765533.1

366. Nitrite reductase (NADPH), EC 1.7.1.4
   5 H+ + 3 NADPH + Nitrite → H2O + 3 NADP+ + Ammonium hydroxide  (cytosol)
   Genes: NP_765532.1 and NP_765533.1

367. Nitrite Reductase (NADH), EC 1.7.1.15, 1.7.1.4
   5 H+ + 3 NADH + Nitrite → 2 H2O + 3 NAD+ + Ammonium  (cytosol)
   Genes: NP_765532.1 and NP_765533.1

368. Phosphoenolpyruvate carboxykinase, EC 4.1.1.49
   ATP + Oxaloacetate → ADP + CO2 + Phosphoenolpyruvate  (cytosol)
   Genes: NP_765014.1

369. Malate oxidase, EC 1.1.5.4
   L-Malate + O2 → Hydrogen peroxide + Oxaloacetate  (cytosol)
   Genes: NP_763712.1 or NP_763821.1

370. (S)-Malate:(acceptor) oxidoreductase, EC 1.1.5.4
   FAD + L-Malate → FADH2 + Oxaloacetate  (cytosol)
   Genes: NP_763821.1

371. Methenyltetrahydrofolate cyclohydrolase, EC 1.5.1.15, 3.5.4.9
   10-Formyltetrahydrofolate + H+ → H2O + 5,10-Methenyltetrahydrofolate  (cytosol)
   Genes: NP_764963.1

372. 2-dehydro-D-gluconate reductase (NADPH), EC 1.1.1.215
   H+ + NADPH + 2-Dehydro-D-gluconate → D-Gluconate + NADP+  (cytosol)
   Genes: NP_764177.1 or NP_765101.1

373. 2hh24dd hydratase
   H2O + 2-Hydroxyhepta-2-4-dienedioate → 2,4-Dihydroxyhept-2-enedioate  (cytosol)
   Genes: NP_765911.1

374. 3-hydroxyacyl-[acyl-carrier-protein] dehydratase (n-C16:0), EC 2.3.1.-, 2.3.1.85, 2.3.1.86, 4.2.1.59, 4.2.1.61
   R-3-hydroxypalmitoyl-[acyl-carrier protein] → H2O + Trans-Hexadec-2-enoyl-[acyl-carrier protein]  (cytosol)
   Genes: NP_765252.1

375. 3-hydroxyacyl-[acyl-carrier-protein] dehydratase (n-C18:0), EC 2.3.1.-, 4.2.1.-, 4.2.1.61
   (R)-3-Hydroxyoctadecanoyl-[acyl-carrier protein] + H+ → H2O + Trans-octadec-2-enoyl-[acyl-carrier protein]  (cytosol)
   Genes: NP_765252.1

376. 3-oxoacyl-[acyl-carrier-protein] reductase (n-C10:0), EC 1.1.1.100, 2.3.1.-, 2.3.1.85, 2.3.1.86
   3-Oxodecanoyl-[acyl-carrier protein] + H+ + NADPH ⇌ (R)-3-Hydroxydecanoyl-[acyl-carrier protein] + NADP+  (cytosol)
   Genes: NP_763715.1 or NP_763879.1 or NP_764512.1

377. 3-hydroxyacyl-[acyl-carrier-protein] dehydratase (n-C10:0), EC 2.3.1.-, 2.3.1.85, 2.3.1.86, 4.2.1.58, 4.2.1.59, 4.2.1.60, 4.2.1.61
   (R)-3-Hydroxydecanoyl-[acyl-carrier protein] + 2 H+ → H2O + Trans-Dec-2-enoyl-[acyl-carrier protein]  (cytosol)
   Genes: NP_765252.1

378. 3-oxoacyl-[acyl-carrier-protein] reductase (n-C12:0), EC 1.1.1.100, 2.3.1.-, 2.3.1.85, 2.3.1.86
   3-Oxododecanoyl-[acyl-carrier protein] + NADPH ⇌ (R)-3-Hydroxydodecanoyl-[acyl-carrier protein] + NADP+  (cytosol)
   Genes: NP_763715.1 or NP_763879.1 or NP_764512.1

379. 3-hydroxyacyl-[acyl-carrier-protein] dehydratase (n-C12:0), EC 2.3.1.-, 2.3.1.85, 2.3.1.86, 4.2.1.58, 4.2.1.59, 4.2.1.60, 4.2.1.61
   (R)-3-Hydroxydodecanoyl-[acyl-carrier protein] + H+ → H2O + Trans-Dodec-2-enoyl-[acyl-carrier protein]  (cytosol)
   Genes: NP_765252.1

380. 3-oxoacyl-[acyl-carrier-protein] reductase (n-C16:1), EC 1.1.1.100
   3-oxo-cis-palm-9-eoyl-[acyl-carrier protein] + H+ + NADPH → (R)-3-hydroxy-cis-palm-9-eoyl-[acyl-carrier protein] + NADP+  (cytosol)
   Genes: NP_763715.1 or NP_763879.1 or NP_764512.1

381. 3-hydroxyacyl-[acyl-carrier-protein] dehydratase (n-C16:1), EC 4.2.1.61
   (R)-3-hydroxy-cis-palm-9-eoyl-[acyl-carrier protein] → H2O + Trans-3-cis-9-palmitoleoyl-[acyl-carrier protein]  (cytosol)
   Genes: NP_765252.1

382. 3-oxoacyl-[acyl-carrier-protein] reductase (n-C18:1), EC 1.1.1.100
   3-oxo-cis-vacc-11-enoyl-[acyl-carrier protein] + H+ + NADPH → (R)-3-hydroxy-cis-vacc-11-enoyl-[acyl-carrier protein] + NADP+  (cytosol)
   Genes: NP_763715.1 or NP_763879.1 or NP_764512.1

383. 3-hydroxyacyl-[acyl-carrier-protein] dehydratase (n-C18:1), EC 4.2.1.61
   (R)-3-hydroxy-cis-vacc-11-enoyl-[acyl-carrier protein] → H2O + Trans-3-cis-11-vacceoyl-[acyl-carrier protein]  (cytosol)
   Genes: NP_765252.1

384. 3-oxoacyl-[acyl-carrier-protein] reductase (n-C6:0), EC 1.1.1.100, 2.3.1.-, 2.3.1.85, 2.3.1.86
   3-Oxohexanoyl-[acyl-carrier protein] + 582 H+ + NADPH ⇌ (R)-3-Hydroxyhexanoyl-[acyl-carrier protein] + NADP+  (cytosol)
   Genes: NP_763715.1 or NP_763879.1 or NP_764512.1

385. 3-hydroxyacyl-[acyl-carrier-protein] dehydratase (n-C6:0), EC 2.3.1.-, 2.3.1.85, 2.3.1.86, 4.2.1.58, 4.2.1.59
   (R)-3-Hydroxyhexanoyl-[acyl-carrier protein] → H2O + Trans-Hex-2-enoyl-[acyl-carrier protein] + 582 H+  (cytosol)
   Genes: NP_765252.1

386. 3-oxoacyl-[acyl-carrier-protein] reductase (n-C8:0), EC 1.1.1.100, 2.3.1.-, 2.3.1.85, 2.3.1.86
   3-Oxooctanoyl-[acyl-carrier protein] + H+ + NADPH ⇌ (R)-3-Hydroxyoctanoyl-[acyl-carrier protein] + NADP+  (cytosol)
   Genes: NP_763715.1 or NP_763879.1 or NP_764512.1

387. 3-hydroxyacyl-[acyl-carrier-protein] dehydratase (n-C8:0), EC 2.3.1.-, 2.3.1.85, 2.3.1.86, 4.2.1.58, 4.2.1.59, 4.2.1.61
   (R)-3-Hydroxyoctanoyl-[acyl-carrier protein] → H2O + Trans-Oct-2-enoyl-[acyl-carrier protein]  (cytosol)
   Genes: NP_765252.1

388. N-acetylmuramate 6-phosphate hydrolase, EC 4.2.1.126
   N-acetylmuramate 6-phosphate + H2O → N-Acetyl-D-glucosamine 6-phosphate + D-Lactate  (cytosol)
   Genes: NP_765444.1

389. N-acetylglucosamine-6-phosphate deacetylase, EC 3.5.1.25
   N-Acetyl-D-glucosamine 6-phosphate + H2O → Acetate + D-Glucosamine 6-phosphate  (cytosol)
   Genes: NP_764028.1

390. Acetoin dehydrogenase
   CoA + NAD+ + R Acetoin → Acetaldehyde + Acetyl-CoA + H+ + NADH  (cytosol)
   Genes: NP_763809.1 and NP_763810.1 and NP_763811.1 and NP_763920.1

391. Adenylate kinase, EC 2.7.4.3
   AMP + ATP ⇌ 2 ADP  (cytosol)
   Genes: NP_765357.1

392. Alcohol dehydrogenase (ethanol, NADP), EC 1.1.1.1, 1.1.1.184, 1.1.1.2, 1.1.1.21, 1.1.1.71
   Ethanol + NADP+ → Acetaldehyde + H+ + NADPH  (cytosol)
   Genes: NP_765505.1 or NP_765653.1

393. Alanyl aminopeptidase (cys-gly), EC 3.4.11.1, 3.4.11.2, 3.4.11.23, 3.4.13.-, 3.4.13.18
   Cys-Gly + H2O → L-Cysteine + Glycine  (cytosol)
   Genes: NP_764191.1 or NP_764748.1 or NP_764860.1

394. Cysteine desulfurase
   L-Cysteine → L-Alanine + Sulfur  (cytosol)
   Genes: NP_764860.1

395. O-succinylhomoserine lyase (L-cysteine), EC 2.5.1.48
   L-Cysteine + O-Succinyl-L-homoserine → L-Cystathionine + H+ + Succinate  (cytosol)
   Genes: NP_765934.1

396. Cystathionine b-lyase, EC 4.4.1.8
   L-Cystathionine + H2O → L-Homocysteine + Ammonium + Pyruvate  (cytosol)
   Genes: NP_765935.1

397. Aminopeptidase (pro-gly)
   H2O + L-Prolinylglycine → Glycine + L-Proline  (cytosol)
   Genes: NP_764191.1 or NP_764748.1

Subsystem: sep01100